Paper: PMC4754787
Pathway figure: Epoxyeicosatrienoic Acids Enhance Embryonic Haematopoiesis and Adult Marrow Engraftment
